Drug: Gelatin film, absorbable
KEGG drug D06428
Also called: Gelfilm (TN)

[Efficacy]
* Hemostatic (local)

[Classification]
* Anatomical Therapeutic Chemical (ATC) classification > B BLOOD AND BLOOD FORMING ORGANS > B05 BLOOD SUBSTITUTES AND PERFUSION SOLUTIONS > B05A BLOOD AND RELATED PRODUCTS > B05AA Blood substitutes and plasma protein fractions > B05AA06 Gelatin agents

[Comment]
* ATC code: B05AA06
* Chemical structure group: DG00181
* Product (DG00181): D00115<JP>

[Cross-references]
* PubChem: 47208084
